MNXR113003: progesterone,reduced-ferredoxin:oxygen oxidoreductase (15beta-hydroxylating)

Reaction: 2 Reduced [2Fe-2S] ferredoxin + progesterone + O2 = 2 Oxidized [2Fe-2S] ferredoxin + 15beta-hydroxyprogesterone + H2O
Not balanced or not checked.
EC numbers: 1.14.15.8 (steroid 15beta-monooxygenase)

The same reaction in each source database:
- KEGG R09587 (progesterone,reduced-ferredoxin:oxygen oxidoreductase (15beta-hydroxylating)): Progesterone + 2 Reduced [2Fe-2S] ferredoxin + Oxygen <=> 15beta-Hydroxyprogesterone + 2 Oxidized [2Fe-2S] ferredoxin + H2O
